Organisms with evidence: Arabidopsis thaliana, Pinus strobus
Source: PlantCyc 17.0

Reaction steps:
1. UDP-α-D-glucose + dihydroconiferyl alcohol => H+ + dihydroconiferyl alcohol glucoside + UDP (EC 2.4.1)
   enzyme: UDPG:coniferyl alcohol glucosyltransferase [Pinus strobus], gene not recorded
2. UDP-α-D-glucose + sinapaldehyde => H+ + sinapaldehyde glucoside + UDP (EC 2.4.1)
   enzyme: UDP-glucose:sinapaldehyde 4-β-D-glucosyltransferase [Arabidopsis thaliana], encoded by AT3G50740
   enzyme: UDPG:coniferyl alcohol glucosyltransferase [Pinus strobus], gene not recorded
3. UDP-α-D-glucose + coniferaldehyde => H+ + coniferaldehyde glucoside + UDP (EC 2.4.1)
   enzyme: UDP-glucose:coniferaldehyde 4-β-D-glucosyltransferase [Arabidopsis thaliana], encoded by AT3G50740
   enzyme: UDPG:coniferyl alcohol glucosyltransferase [Pinus strobus], gene not recorded
4. UDP-α-D-glucose + sinapyl alcohol => H+ + syringin + UDP (EC 2.4.1.111)
   enzyme: UDPG:coniferyl alcohol glucosyltransferase [Pinus strobus], gene not recorded

Genes (1): AT3G50740

Pathway name: monolignol glucosides biosynthesis

Identifier: PWY-83
Pathway class: Glycosylation; Lignin Biosynthesis; Metabolic Clusters
Linked pathways: coniferaldehyde -> monolignol biosynthesis; sinapaldehyde -> monolignol biosynthesis; sinapyl alcohol -> monolignol biosynthesis
Expected taxonomic range: Spermatophyta
References: PMID 11042211, 10973093, 5593877, 4731963, 11430981, 10853, 6210530, 15907484, 11430982, 9211851

Summary:
General background: In terms of both frequency and magnitude of plant biomass accumulation, the transfer of the glycosyl moiety is one of the most important biochemical reactions known. Two-thirds of the biosphere`s carbon existing as carbohydrates is due to this kind of reaction. Transfer of the glycosyl moiety from sugar nucleotides to a large number and molecular diversity of acceptors is catalyzed by glycosyltransferases. Glucosyltransferases as one subclass of glycosyltransferases are involved in the glucosylation of a broad variety of secondary plant metabolites, amongst them monolignols involved in the metabolic sequence of lignin biosynthesis. Modifying enzymes such as the multigene family of glucosyltransferases contribute to the plasticity of metabolism where corresponding products are either involved in a particular biosynthetic route or may act as gateways into different metabolic pathways [PMID 11042211] [PMID 10973093]. The presence and significance to lignification of glucosylated cinnamyl alcohols in the cambium of woody plants were emphasized several decades ago by Freudenberg [PMID 5593877]. Although glucosyltransferases in general may cover a broad substrate spectrum it has been demonstrated that certain glucosyltransferases exhibit a rather strict specificity towards their substrates [PMID 4731963] [PMID 11430981] [PMID 15907484]. About the pathway: The most prominent monolignol glucoside accumulating in a variety of plants is the 4-O-β-D-glucopyranoside of trans-coniferyl alcohol, i.e. coniferin (coniferin metabolism). The enzyme catalyzing the formation of coniferin has been purified from different plant sources [PMID 10853] and appears to be most active in developing xylem of gymnosperms [PMID 6210530] [PMID 11430981]. The UDPG:coniferyl alcohol glucosyltransferase (CAGT) also glucosylates sinapyl alcohol with high efficiency in pine cambium and cell cultures of Forsythia and Rosa spec. [PMID 10853]. In addition, coniferyl and sinapyl aldehydes have been converted with comparable catalytic efficiency [PMID 6210530] [PMID 11430981] [PMID 10853]. Recent investigation of the multigene family encoding enzymes conjugating lignin monomers in Arabidopsis thaliana [PMID 15907484] revealed a single gene expressing a CAGT highly specific for coniferyl and sinapyl aldehydes. The recombinant expressed enzyme significantly differs from the other members of this gene family with regard to substrate preference as they specifically encode enzymes for the glucosylation of the monolignol alcohols. These findings confirm the long assumed incorporation of aldehydic components into lignin because the phloroglucinol-HCl lignin specific dye reaction depends on the presence of aldehyde groups. Additionally, it has been demonstrated that dihydroconiferyl alcohol, a monomer isolated from developing xylem of Pinus contorta but usually not regarded as an important component of the lignin biosynthetic pathway had also been converted into the 4-O-β-D-glucopyranoside[PMID 11430981]. Moreover, the catalytic activity for the formation of dihydroconiferyl alcohol has been found in the microsomal fraction of developing pine xylem [PMID 11430982]. In addition, this rare monolignol has been determined as a major component in lignin of a mutant loblolly pine accounting for around 30% per unit [PMID 9211851] emphasizing the metabolic plasticity of monomeric components involved in lignin biosynthesis.
